EC 3.3.2.7: hepoxilin-epoxide hydrolase (BRENDA)
Reaction: hepoxilin A3 + H2O = Trioxilin A3
Class: Hydrolases > Acting on ether bonds > Ether hydrolases
Synonyms: HEH, hepoxilin epoxide hydrolase, hydrolase, hepoxilin epoxide
BRENDA pathways: arachidonic acid metabolism
KEGG pathways: Arachidonic acid metabolism

Protein in Rattus norvegicus: studied in [Pace-Asciak 1988, Pace-Asciak 1989, Laneuville 1991]
Reaction and mechanism in Rattus norvegicus: (5Z,9E,14Z)-(8xi,11R,12S)-11,12-epoxy-8-hydroxyicosa-5,9,14-trienoate + H2O = (5Z,9E,14Z)-(8xi,11xi,12S)-8,11,12-trihydroxyicosa-5,9,14-trienoate (pathway) [Laneuville 1991]
Natural substrates and products in Rattus norvegicus: hepoxilin A3 + H2O -> trioxilin A3 (hepoxilin pathway) [Pace-Asciak 1988]; hepoxilin A3 + H2O -> trioxilin A3 (metabolism of hepoxilin A3) [Laneuville 1991]
Substrates and products in Rattus norvegicus: hepoxilin A3 + H2O -> trioxilin A3 (highly specific) [Pace-Asciak 1988, Pace-Asciak 1989, Laneuville 1991]
Localisation in Rattus norvegicus: cytosol [Pace-Asciak 1989]
Source tissue in Rattus norvegicus: brain [Pace-Asciak 1988, Pace-Asciak 1989]; cerebral cortex [Pace-Asciak 1988]; liver [Pace-Asciak 1989]; lung [Pace-Asciak 1989]; aorta [Laneuville 1991]
Subunits in Rattus norvegicus: x * 53000, SDS-PAGE [Pace-Asciak 1989]
Molecular weight in Rattus norvegicus: 53000 Da (x * 53000, SDS-PAGE) [Pace-Asciak 1989]
pH optimum in Rattus norvegicus: 7 [Pace-Asciak 1989]
Temperature optimum in Rattus norvegicus: 37 °C (assay at) [Pace-Asciak 1988]
pI in Rattus norvegicus: 5.3 (isoelectric focusing) [Pace-Asciak 1988]
Stability in Rattus norvegicus: the enzyme is unstable during purification, but can be stabilized by the addition of glycerol to the buffer [Pace-Asciak 1988]

Protein in Homo sapiens: studied in [An 2018]
Natural substrates and products in Homo sapiens: hepoxilin A3 + H2O -> trioxilin A3 [An 2018]; hepoxilin B3 + H2O -> trioxilin B3 [An 2018]
Substrates and products in Homo sapiens: hydrolysis of the epoxy group in HXA3 and HXB3, respectively, by HX epoxide hydrolase [An 2018]
Function in Homo sapiens: physiological function (hepoxilins (HXs) and trioxilins (TrXs) are involved in physiological processes such as inflammation, insulin secretion and pain perception in human. They are metabolites of polyunsaturated fatty acids (PUFAs), including arachidonic acid, eicosapentaenoic acid and docosahexaenoic acid, formed by 12-lipoxygenase (LOX) and epoxide hydrolase (EH) expressed by mammalian cells. Hepoxilin epoxide hydrolase converts hepoxilins into trioxilins through hydrolysis of the epoxy group) [An 2018]
Names used in Homo sapiens: HX epoxide hydrolase [An 2018]

References:
[Pace-Asciak 1988] Pace-Asciak, C.R. Formation and metabolism of hepoxilin A3 by the rat brain (1988), Biochem. Biophys. Res. Commun., 151, 493-498.
[Pace-Asciak 1989] Pace-Asciak, C.R.; Lee, W.S. Purification of hepoxilin epoxide hydrolase from rat liver (1989), J. Biol. Chem., 264, 9310-9313.
[Laneuville 1991] Laneuville, O.; Corey, E.J.; Couture, R.; Pace-Asciak, C.R. Hepoxilin A3 (HxA3) is formed by the rat aorta and is metabolized into HxA3-C, a glutathione conjugate (1991), Biochim. Biophys. Acta, 1084, 60-68.
[An 2018] An, J.; Song, Y.; Kim, K.; Ko, Y.; Yoon, D.; Oh, D. Biotransformation of polyunsaturated fatty acids to bioactive hepoxilins and trioxilins by microbial enzymes (2018), Nat. Commun., 9, 128-136 .